Curated chemical-gene interactions, Comparative Toxicogenomics Database
Organism: Rattus norvegicus

Interactions in context:
- the compound inhibits the reaction [7-ketocholesterol results in increased expression of BAX protein] (PMID 25845326)
- the compound inhibits the reaction [7-ketocholesterol results in decreased expression of BCL2 protein] (PMID 25845326)
- the compound inhibits the reaction [7-ketocholesterol results in decreased expression of BID protein] (PMID 25845326)
- the compound inhibits the reaction [25-hydroxycholesterol results in increased activity of CASP3 protein] (PMID 25845326)
- the compound inhibits the reaction [7-ketocholesterol results in increased activity of CASP3 protein] (PMID 25845326)
- the compound inhibits the reaction [25-hydroxycholesterol results in increased activity of CASP8 protein] (PMID 25845326)
- the compound inhibits the reaction [7-ketocholesterol results in increased activity of CASP8 protein] (PMID 25845326)
- the compound inhibits the reaction [25-hydroxycholesterol results in increased activity of CASP9 protein] (PMID 25845326)
- the compound inhibits the reaction [7-ketocholesterol results in increased activity of CASP9 protein] (PMID 25845326)
- the compound inhibits the reaction [7-ketocholesterol results in increased expression of NFKB1 protein] (PMID 25845326)
- the compound inhibits the reaction [7-ketocholesterol results in increased expression of NFKBIA protein] (PMID 25845326)
- the compound inhibits the reaction [7-ketocholesterol results in increased cleavage of PARP1 protein] (PMID 25845326)
- the compound inhibits the reaction [7-ketocholesterol results in increased expression of and results in increased phosphorylation of RELA protein] (PMID 25845326)
- the compound inhibits the reaction [7-ketocholesterol results in increased expression of TP53 protein] (PMID 25845326)

Effects on cell and tissue processes:
- the compound inhibits the reaction [25-hydroxycholesterol results in increased cell death], in PC12 Cells (PMID 25845326)
- the compound inhibits the reaction [7-ketocholesterol results in increased cell death], in PC12 Cells (PMID 25845326)
- the compound inhibits the reaction [7-ketocholesterol results in increased cellular response to DNA damage stimulus], in PC12 Cells (PMID 25845326)
- the compound inhibits the reaction [7-ketocholesterol results in decreased glutathione biosynthetic process], in PC12 Cells (PMID 25845326)
- the compound inhibits the reaction [7-ketocholesterol inhibits the reaction [NGF protein results in increased neuron projection extension]], in PC12 Cells (PMID 25845326)
- the compound inhibits the reaction [7-ketocholesterol results in increased reactive oxygen species biosynthetic process], in PC12 Cells (PMID 25845326)
- the compound inhibits the reaction [7-ketocholesterol affects regulation of mitochondrial membrane potential], in PC12 Cells (PMID 25845326)
- the compound inhibits the reaction [25-hydroxycholesterol results in increased release of cytochrome c from mitochondria], in PC12 Cells (PMID 25845326)
- the compound inhibits the reaction [7-ketocholesterol results in increased release of cytochrome c from mitochondria], in PC12 Cells (PMID 25845326)

Compound: quercetin 3-O-beta-(2''-galloyl)-rhamnopyranoside (MeSH C523166)
